Organism: Saguinus oedipus (Cotton-top tamarin) (Oedipomidas oedipus)

Member: Tripartite motif-containing protein 5, gene TRIM5, UniProt Q1ACD5, EC 2.3.2.27
  S-ubiquitinyl-[E2 ubiquitin-conjugating enzyme]-L-cysteine + [acceptor protein]-L-lysine = [E2 ubiquitin-conjugating enzyme]-L-cysteine + N(6)-ubiquitinyl-[acceptor protein]-L-lysine.
  Location: Cytoplasm. Nucleus
  Function: Capsid-specific restriction factor that prevents infection from non-host-adapted retroviruses. Blocks viral replication early in the life cycle, after viral entry but before reverse transcription. In addition to acting as a capsid-specific restriction factor, also acts as a pattern recognition receptor that activates innate immune signaling in response to the retroviral capsid lattice. Binding to the viral capsid triggers its E3 ubiquitin ligase activity, and in concert with the heterodimeric ubiquitin conjugating enzyme complex UBE2V1-UBE2N (also known as UBC13-UEV1A complex) generates 'Lys-63'-linked polyubiquitin chains, which in turn are catalysts in the autophosphorylation of the MAP3K7/TAK1 complex (includes TAK1, TAB2, and TAB3). Activation of the MAP3K7/TAK1 complex by autophosphorylation results in the induction and expression of NF-kappa-B and MAPK-responsive inflammatory genes, thereby leading to an innate immune response in the infected cell. Plays a role in regulating autophagy through activation of autophagy regulator BECN1 by causing its dissociation from its inhibitors BCL2 and TAB2.

Pathway: protein ubiquitination (protein modification) in Saguinus oedipus (Cotton-top tamarin) (Oedipomidas oedipus).
